An enzyme

[Reaction]
O-ureido-D-serine + ATP + H2O = D-cycloserine + CO2 + NH3 + ADP + phosphate

[Reactions in KEGG]
O-Ureido-D-serine + ATP + H2O <=> Cycloserine + CO2 + Ammonia + ADP + Orthophosphate (R10470)

[Substrates]
O-ureido-D-serine; ATP; H2O

[Products]
D-cycloserine; CO2; NH3; ADP; phosphate

[Pathways]
Biosynthesis of various antibiotics (map00998)
Metabolic pathways (map01100)
Biosynthesis of secondary metabolites (map01110)

This enzyme is O-ureido-D-serine cyclo-ligase.
EC 6.3.3.5
Class: Ligases > Forming carbon-nitrogen bonds > Cyclo-ligases
Systematic name: O-ureido-D-serine cyclo-ligase (D-cycloserine-forming)
Also called: dcsG (gene name)

[Comment]
The enzyme participates in the biosynthetic pathway of D-cycloserine, an antibiotic substance produced by several Streptomyces species.

[Orthologs]
O-ureido-D-serine cyclo-ligase (dcsG, K19727)

[History]
EC 6.3.3.5 created 2013

[References]
Kumagai T et al. Molecular cloning and heterologous expression of a biosynthetic gene cluster for the antitubercular agent D-cycloserine produced by Streptomyces lavendulae. Antimicrob Agents Chemother 54:1132-9 (2010) PMID:20086163
Uda N et al. Establishment of an in vitro D-cycloserine-synthesizing system by using O-ureido-L-serine synthase and D-cycloserine synthetase found in the biosynthetic pathway. Antimicrob Agents Chemother 57:2603-12 (2013) PMID:23529730
